Reaction: tiglylglycine (MNXM87229) [side 1] = tiglylglycine (MNXM87229) [side 2]
Mass and charge balanced. Transport between compartments.
Compounds:
- tiglylglycine (MNXM87229; chebi:73018), C7H11NO3, charge 0, SMILES C/C=C(\C)C(=O)NCC(=O)O

The same reaction in each source database:
- BiGG: Tiglyl Glycine [model boundary] = Tiglyl Glycine [extracellular]
- BiGG: Tiglyl Glycine [extracellular] = Tiglyl Glycine [cytosol]
- BiGG: Tiglyl Glycine [cytosol] = Tiglyl Glycine [mitochondrion]
- VMH: Tiglyl Glycine [cytosol] => Tiglyl Glycine [extracellular]
- VMH: Tiglyl Glycine [mitochondrion] => Tiglyl Glycine [cytosol]

Names: Exchange of Tiglylglycine; Transport of Tiglylglycine, Extracellular; Transport of Tiglylglycine, Mitochondrial

Source identifiers: BiGG EX_tiggly_e, BiGG TIGGLYte, BiGG TIGGLYtm, VMH TIGGLYte, VMH TIGGLYtm
MetaNetX MNXR157153
